LacR - Lactobacillaceae
Lactobacillaceae, RegPrecise 3

Biological process: Lactose utilization
Effector: Lactose
Regulator family: LacI
Regulator type: Transcription factor
Regulation mode: repressor
Genomes: Leuconostoc mesenteroides subsp. mesenteroides ATCC 8293 (3 genes); Lactobacillus plantarum WCFS1 (3 genes); Lactobacillus johnsonii NCC 533 (3 genes); Lactobacillus acidophilus NCFM (1 genes); Lactobacillus fermentum IFO 3956 (3 genes); Lactobacillus helveticus DPC 4571 (1 genes); Lactobacillus reuteri JCM 1112 (2 genes)
Most common sites: AAAAATTAGTAAATGAT, ATCATTTACTAATTTTT, AATAATTACTAAATATC, GATATTTAGTAATTATT, TATATTTAGTAAATTAT, ATAATTTACTCAAAAAT

Regulated gene orthologs, most conserved first:
- lacR (Lactose utilization transcriptional regulator, LacI family): 6 of 7 genomes (LEUM_1063, lp_3470, LJ0856, LBA1465, LAF_0781, lhv_1547)
- lacZ (Beta-galactosidase (EC 3.2.1.23)): 5 of 7 genomes (LEUM_1064, lp_3469, LJ0858, LAF_0780, LAR_1032)
- lacS (Lactose and galactose permease, GPH translocator family): 5 of 7 genomes (LEUM_1065, lp_3468, LJ0857, LAF_0779, LAR_1033)
